Succinate
KEGG compound C00042
Also called: Succinic acid; Butanedionic acid; Ethylenesuccinic acid

Properties
Formula: C4H6O4
Exact mass: 118.0266
Mol weight: 118.09

Reactions
Succinate + NAD+ <=> Fumarate + NADH + H+ (R00402, EC 1.3.1.6)
ATP + Succinate + CoA <=> ADP + Orthophosphate + Succinyl-CoA (R00405, EC 6.2.1.5)
Succinyl-CoA + (S)-Malate <=> Succinate + L-Malyl-CoA (R00406, EC 2.8.3.22)
Succinyl-CoA + H2O <=> CoA + Succinate (R00407, EC 3.1.2.3)
Succinate + FAD <=> FADH2 + Fumarate (R00408)
(2S,3R)-3-Hydroxybutane-1,2,3-tricarboxylate <=> Pyruvate + Succinate (R00409, EC 4.1.3.30)
Succinyl-CoA + Acetoacetate <=> Succinate + Acetoacetyl-CoA (R00410, EC 2.8.3.5)
N-Succinyl-L-glutamate + H2O <=> L-Glutamate + Succinate (R00411, EC 3.5.1.96)
Succinate + Acceptor <=> Fumarate + Reduced acceptor (R00412, EC 1.3.99.-)
GTP + Succinate + CoA <=> GDP + Orthophosphate + Succinyl-CoA (R00432, EC 6.2.1.4)
Isocitrate <=> Succinate + Glyoxylate (R00479, EC 4.1.3.1)
S-Succinylglutathione + H2O <=> Glutathione + Succinate (R00499, EC 3.1.2.13)
Succinate semialdehyde + NAD+ + H2O <=> Succinate + NADH + H+ (R00713, EC 1.2.1.16, 1.2.1.24)
Succinate semialdehyde + NADP+ + H2O <=> Succinate + NADPH + H+ (R00714, EC 1.2.1.16, 1.2.1.79)
ITP + Succinate + CoA <=> IDP + Orthophosphate + Succinyl-CoA (R00727, EC 6.2.1.4)
O-Succinyl-L-homoserine + H2O <=> 2-Oxobutanoate + Succinate + Ammonia (R00999, EC 2.5.1.48)
L-Proline + 2-Oxoglutarate + Oxygen <=> Hydroxyproline + Succinate + CO2 (R01252, EC 1.14.11.2, 1.14.11.57)
O-Succinyl-L-homoserine + Hydrogen sulfide <=> L-Homocysteine + Succinate (R01288, EC 2.5.1.48, 2.5.1.-)
Thymine + 2-Oxoglutarate + Oxygen <=> 5-Hydroxymethyluracil + Succinate + CO2 (R01412, EC 1.14.11.6)
Succinyl-CoA + Oxalate <=> Succinate + Oxalyl-CoA (R01559, EC 2.8.3.2)
Succinyl-CoA + 3-Oxo acid <=> Succinate + 3-Oxoacyl-CoA (R01780, EC 2.8.3.5)
(S)-Dihydroorotate + Fumarate <=> Orotate + Succinate (R01867, EC 1.3.98.1)
Deoxyuridine + 2-Oxoglutarate + Oxygen <=> Uridine + Succinate + CO2 (R01879, EC 1.14.11.3)
Succinyl-CoA + 3-Hydroxy-3-methylglutarate <=> Succinate + (S)-3-Hydroxy-3-methylglutaryl-CoA (R02084, EC 2.8.3.13)
Taxifolin + 2-Oxoglutarate + Oxygen <=> Quercetin + Succinate + CO2 + H2O (R02160, EC 1.14.20.6)
Quinone + Succinate <=> Hydroquinone + Fumarate (R02164, EC 1.3.5.1)
4-Trimethylammoniobutanoate + 2-Oxoglutarate + Oxygen <=> Carnitine + Succinate + CO2 (R02397, EC 1.14.11.1)
Succinyl-CoA + Itaconate <=> Succinate + Itaconyl-CoA (R02407, EC 2.8.3.-)
Naringenin + 2-Oxoglutarate + Oxygen <=> Dihydrokaempferol + Succinate + CO2 (R02444, EC 1.14.11.9)
Naringenin + 2-Oxoglutarate + Oxygen <=> Apigenin + Succinate + CO2 + H2O (R02445, EC 1.14.20.5)
Deoxyuridine + 2-Oxoglutarate + Oxygen <=> Deoxyribonolactone + Uracil + Succinate + CO2 (R02486, EC 1.14.11.10)
Cystathionine + Succinate <=> O-Succinyl-L-homoserine + L-Cysteine (R02508, EC 2.5.1.48)
2-Hydroxy-2,4-pentadienoate + Succinate <=> 2-Hydroxy-6-oxonona-2,4-diene-1,9-dioate + H2O (R02603, EC 3.7.1.14)
N-Succinyl-LL-2,6-diaminoheptanedioate + H2O <=> Succinate + LL-2,6-Diaminoheptanedioate (R02734, EC 3.5.1.18)
Succinyl-CoA + 3-Oxoadipate <=> Succinate + 3-Oxoadipyl-CoA (R02990, EC 2.8.3.6)
Gibberellin A1 + 2-Oxoglutarate + Oxygen <=> Gibberellin A8 + Succinate + CO2 (R03008, EC 1.14.11.13)
Gibberellin A20 + 2-Oxoglutarate + Oxygen <=> Gibberellin A1 + Succinate + CO2 (R03009, EC 1.14.11.15)
Dihydrokaempferol + 2-Oxoglutarate + Oxygen <=> Kaempferol + Succinate + CO2 + H2O (R03126, EC 1.14.20.6)
Succinyl-CoA + (S)-2-Methylmalate <=> Succinate + (3S)-Citramalyl-CoA (R03154, EC 2.8.3.22)
Procollagen L-proline + 2-Oxoglutarate + Oxygen <=> Procollagen trans-3-hydroxy-L-proline + Succinate + CO2 (R03218, EC 1.14.11.7)
Procollagen L-proline + 2-Oxoglutarate + Oxygen <=> Procollagen trans-4-hydroxy-L-proline + Succinate + CO2 (R03219, EC 1.14.11.2)
O-Succinyl-L-homoserine + L-Cysteine <=> L-Cystathionine + Succinate (R03260, EC 2.5.1.48)
Protein lysine + 2-Oxoglutarate + Oxygen <=> Procollagen 5-hydroxy-L-lysine + Succinate + CO2 (R03376, EC 1.14.11.4)
N6,N6,N6-Trimethyl-L-lysine + 2-Oxoglutarate + Oxygen <=> (3S)-3-Hydroxy-N6,N6,N6-trimethyl-L-lysine + Succinate + CO2 (R03451, EC 1.14.11.8)
Eriodictyol + 2-Oxoglutarate + Oxygen <=> Luteolin + Succinate + CO2 + H2O (R03590, EC 1.14.20.5)
Eriodictyol + 2-Oxoglutarate + Oxygen <=> Taxifolin + Succinate + CO2 (R03640, EC 1.14.11.9)
Oripavine + 2-Oxoglutarate + Oxygen <=> Morphinone + Formaldehyde + Succinate + CO2 (R03698, EC 1.14.11.31)
(6S)-Hydroxyhyoscyamine + 2-Oxoglutarate + Oxygen <=> Scopolamine + Succinate + CO2 + H2O (R03737, EC 1.14.20.13)
Gibberellin A44 diacid + 2-Oxoglutarate + Oxygen <=> Gibberellin A19 + Succinate + CO2 + H2O (R03806, EC 1.14.11.12)
Gibberellin A19 + 2 2-Oxoglutarate + 2 Oxygen <=> Gibberellin A20 + 3 CO2 + 2 Succinate + H2O (R03807, EC 1.14.11.12)
Gibberellin A20 + 2-Oxoglutarate + Oxygen <=> Gibberellin A29 + Succinate + CO2 (R03809, EC 1.14.11.13)
L-Hyoscyamine + 2-Oxoglutarate + Oxygen <=> (6S)-Hydroxyhyoscyamine + Succinate + CO2 (R03812, EC 1.14.11.11)
Peptide L-aspartate + 2-Oxoglutarate + Oxygen <=> Peptide 3-hydroxy-L-aspartate + Succinate + CO2 (R04073, EC 1.14.11.16)
cis-3,4-Leucopelargonidin + 2-Oxoglutarate + Oxygen <=> Pelargonidin + Succinate + CO2 + 2 H2O (R04276, EC 1.14.20.4)
O-Succinyl-L-homoserine + L-Selenocysteine <=> L-Selenocystathionine + Succinate (R04946, EC 2.5.1.48)
Cyanidin + Succinate + CO2 + 2 H2O <=> Leucocyanidin + 2-Oxoglutarate + Oxygen + H+ (R05036, EC 1.14.20.4)
Delphinidin + Succinate + CO2 + 2 H2O <=> Leucodelphinidin + 2-Oxoglutarate + Oxygen + H+ (R05037, EC 1.14.20.4)
Pentahydroxyflavanone + 2-Oxoglutarate + Oxygen <=> Dihydromyricetin + Succinate + CO2 (R05039, EC 1.14.11.9)
Gibberellin A53 + 2-Oxoglutarate + Oxygen <=> Gibberellin A44 diacid + Succinate + CO2 (R05097, EC 1.14.11.12)
Thebaine + 2-Oxoglutarate + Oxygen <=> Neopinone + Formaldehyde + Succinate + CO2 (R05126, EC 1.14.11.31)
Thebaine + 2-Oxoglutarate + Oxygen <=> Oripavine + Formaldehyde + Succinate + CO2 (R05127, EC 1.14.11.32)
Deacetylcephalosporin C + H2O + 2 Succinate + 2 CO2 <=> Penicillin N + 2 2-Oxoglutarate + 2 Oxygen (R05228)
Deacetylcephalosporin C + Succinate + CO2 <=> Deacetoxycephalosporin C + 2-Oxoglutarate + Oxygen (R05229, EC 1.14.11.26)
Penicillin N + 2-Oxoglutarate + Oxygen <=> Deacetoxycephalosporin C + Succinate + CO2 + H2O (R05301, EC 1.14.20.1)
O-Carbamoyl-deacetylcephalosporin C + 2-Oxoglutarate + Oxygen <=> 7a-Hydroxy-O-carbamoyl-deacetylcephalosporin C + Succinate + CO2 (R05302)
Taurine + 2-Oxoglutarate + Oxygen <=> Sulfite + Aminoacetaldehyde + Succinate + CO2 (R05320, EC 1.14.11.17)
2,4-Dichlorophenoxyacetate + 2-Oxoglutarate + Oxygen <=> 2,4-Dichlorophenol + Glyoxylate + Succinate + CO2 (R05419, EC 1.14.11.-)
Deoxyguanidinoproclavaminic acid + 2-Oxoglutarate + Oxygen <=> Guanidinoproclavaminic acid + Succinate + CO2 (R05466, EC 1.14.11.21)
Proclavaminic acid + Oxygen + 2-Oxoglutarate <=> Dihydroclavaminic acid + CO2 + Succinate + H2O (R05468, EC 1.14.11.21)
Dihydroclavaminic acid + Oxygen + 2-Oxoglutarate <=> Clavaminic acid + Succinate + CO2 + H2O (R05469, EC 1.14.11.21)
4-Chlorophenoxyacetate + 2-Oxoglutarate + Oxygen <=> 4-Chlorophenol + Glyoxylate + Succinate + CO2 (R05493, EC 1.14.11.-)
Benzylsuccinate + Succinyl-CoA <=> Benzylsuccinyl-CoA + Succinate (R05588, EC 2.8.3.15)
Phytanoyl-CoA + 2-Oxoglutarate + Oxygen <=> 2-Hydroxyphytanoyl-CoA + Succinate + CO2 (R05722, EC 1.14.11.18)
Leucocyanidin + 2-Oxoglutarate + Oxygen <=> Taxifolin + Succinate + CO2 + H2O (R05723, EC 1.14.20.4)
Desacetoxyvindoline + 2-Oxoglutarate + Oxygen <=> Deacetylvindoline + Succinate + CO2 (R05857, EC 1.14.11.20)
Gibberellin A12 + 2-Oxoglutarate + Oxygen <=> Gibberellin A15 open lactone + Succinate + CO2 (R06322, EC 1.14.11.12)
Gibberellin A15 open lactone + 2-Oxoglutarate + Oxygen <=> Gibberellin A24 + Succinate + CO2 + H2O (R06323, EC 1.14.11.12)
Gibberellin A24 + 2-Oxoglutarate + Oxygen <=> Gibberellin A36 + Succinate + CO2 (R06335)
Gibberellin A9 + 2-Oxoglutarate + Oxygen <=> Gibberellin A4 + Succinate + CO2 (R06336, EC 1.14.11.15)
Gibberellin A9 + 2-Oxoglutarate + Oxygen <=> Gibberellin A51 + Succinate + CO2 (R06337, EC 1.14.11.13)
Gibberellin A4 + 2-Oxoglutarate + Oxygen <=> Gibberellin A34 + Succinate + CO2 (R06338, EC 1.14.11.13)
Dihydromyricetin + 2-Oxoglutarate + Oxygen <=> Myricetin + Succinate + CO2 + H2O (R06539, EC 1.14.20.6)
cis-3,4-Leucopelargonidin + 2-Oxoglutarate + Oxygen <=> Dihydrokaempferol + Succinate + CO2 + H2O (R06540, EC 1.14.20.4)
Pentahydroxyflavanone + 2-Oxoglutarate + Oxygen <=> Tricetin + Succinate + CO2 + H2O (R06551, EC 1.14.20.5)
2-Chloro-3-oxoadipate <=> Chloroacetic acid + Succinate (R06855)
2-Naphtylmethylsuccinic acid + Succinyl-CoA <=> Naphthyl-2-methyl-succinyl-CoA + Succinate (R06904, EC 2.8.3.-)
Gibberellin A44 + 2-Oxoglutarate + Oxygen <=> Gibberellin A19 + Succinate + CO2 (R07184, EC 1.14.11.12)
2'-Deoxymugineic acid + 2-Oxoglutarate + Oxygen <=> Mugineic acid + Succinate + CO2 (R07185, EC 1.14.11.24)
Mugineic acid + 2-Oxoglutarate + Oxygen <=> 3-Epihydroxymugineic acid + Succinate + CO2 (R07186, EC 1.14.11.25)
2'-Deoxymugineic acid + 2-Oxoglutarate + Oxygen <=> 3-Epihydroxy-2'-deoxymugineic acid + Succinate + CO2 (R07187, EC 1.14.11.25)
(2S)-Flavanone + 2-Oxoglutarate + Oxygen <=> (2R,3R)-Dihydroflavonol + Succinate + CO2 (R07329, EC 1.14.11.9)
Leucocyanidin + 2-Oxoglutarate + Oxygen <=> cis-Dihydroquercetin + Succinate + CO2 + H2O (R07366, EC 1.14.20.4)
Flavanone + 2-Oxoglutarate + Oxygen <=> Flavone + Succinate + CO2 + H2O (R07367, EC 1.14.20.5)
Dihydroflavonol + 2-Oxoglutarate + Oxygen <=> Flavonol + Succinate + CO2 + H2O (R07368, EC 1.14.20.6)
Liquiritigenin + 2-Oxoglutarate + Oxygen <=> 7,4'-Dihydroxyflavone + Succinate + CO2 + H2O (R07712, EC 1.14.20.5)
Pinocembrin + 2-Oxoglutarate + Oxygen <=> Pinobanksin + Succinate + CO2 (R07993, EC 1.14.11.9)
Liquiritigenin + 2-Oxoglutarate + Oxygen <=> Garbanzol + Succinate + CO2 (R07996, EC 1.14.11.9)
Butin + 2-Oxoglutarate + Oxygen <=> Fustin + Succinate + CO2 (R07997, EC 1.14.11.9)
Ectoine + 2-Oxoglutarate + Oxygen <=> 5-Hydroxyectoine + Succinate + CO2 (R08050, EC 1.14.11.55)
Pinocembrin + 2-Oxoglutarate + Oxygen <=> Chrysin + Succinate + CO2 + H2O (R08081, EC 1.14.20.5)
Pinobanksin + 2-Oxoglutarate + Oxygen <=> Galangin + Succinate + CO2 + H2O (R08082, EC 1.14.20.6)
5-Hydroxymethyluracil + 2-Oxoglutarate + Oxygen <=> Uracil 5-carbaldehyde + Succinate + CO2 + H2O (R08610, EC 1.14.11.6)
Uracil 5-carbaldehyde + 2-Oxoglutarate + Oxygen <=> Uracil 5-carboxylate + Succinate + CO2 (R08611, EC 1.14.11.6)
DIBOA-glucoside + 2-Oxoglutarate + Oxygen <=> TRIBOA-glucoside + Succinate + CO2 (R08972, EC 1.14.11.59)
L-Arginine + 2-Oxoglutarate + Oxygen <=> beta-Hydroxyarginine + Succinate + CO2 (R09363, EC 1.14.11.41)
Codeine + 2-Oxoglutarate + Oxygen <=> Morphine + Formaldehyde + Succinate + CO2 (R09402, EC 1.14.11.32)
Protein N6,N6-dimethyl-L-lysine + 2-Oxoglutarate + Oxygen <=> Protein N6-methyl-L-lysine + Succinate + Formaldehyde + CO2 (R09510, EC 1.14.11.27, 1.14.11.65)
Protein N6-methyl-L-lysine + 2-Oxoglutarate + Oxygen <=> Protein lysine + Succinate + Formaldehyde + CO2 (R09511, EC 1.14.11.27, 1.14.11.65)
L-Proline + 2-Oxoglutarate + Oxygen <=> cis-3-Hydroxy-L-proline + Succinate + CO2 (R09572, EC 1.14.11.28)
L-Arginine + 2-Oxoglutarate + Oxygen <=> L-Glutamate 5-semialdehyde + Guanidine + Succinate + CO2 (R09785, EC 1.14.20.7)
Protein N6,N6-dimethyl-L-lysine + 2 2-Oxoglutarate + 2 Oxygen <=> Protein lysine + 2 Succinate + 2 Formaldehyde + 2 CO2 (R10056, EC 1.14.11.27, 1.14.11.65)
2-Oxoglutarate + L-Arginine + Oxygen <=> Succinate + CO2 + 5-Hydroxy-L-arginine (R10081, EC 1.14.20.7)
Pentalenolactone D + 2-Oxoglutarate + Oxygen <=> Pentalenolactone E + Succinate + CO2 + H2O (R10143, EC 1.14.11.36)
Pentalenolactone E + 2-Oxoglutarate + Oxygen <=> Pentalenolactone F + Succinate + CO2 (R10144, EC 1.14.11.36)
Pentalenolactone D + 2 2-Oxoglutarate + 2 Oxygen <=> Pentalenolactone F + 2 Succinate + 2 CO2 + H2O (R10145, EC 1.14.11.36)
1-Deoxypentalenate + 2-Oxoglutarate + Oxygen <=> 1-Deoxy-11beta-hydroxypentalenate + Succinate + CO2 (R10157, EC 1.14.11.35)
Kanamycin B + 2-Oxoglutarate + Oxygen <=> 2'-Dehydrokanamycin A + Succinate + Ammonia + CO2 (R10312, EC 1.14.11.37)
Succinyl-CoA + Acetate <=> Acetyl-CoA + Succinate (R10343, EC 2.8.3.18)
L-Enduracididine + 2-Oxoglutarate + Oxygen <=> (3S)-3-Hydroxy-L-enduracididine + Succinate + CO2 (R10413, EC 1.14.11.40)
(3S,5S)-Carbapenam-3-carboxylic acid + 2-Oxoglutarate + Oxygen <=> (5R)-Carbapen-2-em-3-carboxylate + Succinate + CO2 + H2O (R10415, EC 1.14.20.3, 1.14.20.-)
Fumitremorgin B + 2-Oxoglutarate + 2 Oxygen + Reduced acceptor <=> Verruculogen + Succinate + CO2 + H2O + Acceptor (R10445, EC 1.14.11.38)
L-Asparagine + 2-Oxoglutarate + Oxygen <=> (2S,3S)-3-Hydroxyasparagine + Succinate + CO2 (R10446, EC 1.14.11.39)
(S)-(2,4-Dichlorophenoxy)propanoate + 2-Oxoglutarate + Oxygen <=> 2,4-Dichlorophenol + Pyruvate + Succinate + CO2 (R10487, EC 1.14.11.43)
7-[(3S)-(3-Amino-3-carboxypropyl)]wyosine in tRNA(Phe) + 2-Oxoglutarate + Oxygen <=> 7-(2-Hydroxy-3-amino-3-carboxypropyl)wyosine in tRNA(Phe) + Succinate + CO2 (R10522, EC 1.14.11.42)
(S)-2-(4-Chloro-2-methylphenoxy)propanoate + 2-Oxoglutarate + Oxygen <=> 4-Chloro-2-methylphenol + Pyruvate + Succinate + CO2 (R10527, EC 1.14.11.43)
Mecoprop-P + 2-Oxoglutarate + Oxygen <=> 4-Chloro-2-methylphenol + Pyruvate + Succinate + CO2 (R10539, EC 1.14.11.44)
(R)-(2,4-Dichlorophenoxy)propanoate + 2-Oxoglutarate + Oxygen <=> 2,4-Dichlorophenol + Pyruvate + Succinate + CO2 (R10542, EC 1.14.11.44)
Succinyl-CoA + (R)-2-Methylmalate <=> Succinate + (3R)-Citramalyl-CoA (R10640, EC 2.8.3.20)
Succinyl-CoA + (R)-Malate <=> Succinate + (R)-Malyl-CoA (R10641, EC 2.8.3.20)
Fumarate + Coenzyme M + Coenzyme B <=> Succinate + Coenzyme M 7-mercaptoheptanoylthreonine-phosphate heterodisulfide (R10660, EC 1.3.4.1)
L-Isoleucine + 2-Oxoglutarate + Oxygen <=> (4S)-4-Hydroxy-L-isoleucine + Succinate + CO2 (R10723, EC 1.14.11.45)
2-Aminoethylphosphonate + 2-Oxoglutarate + Oxygen <=> (2-Amino-1-hydroxyethyl)phosphonate + Succinate + CO2 (R10724, EC 1.14.11.46)
OA-6129 A + 2-Oxoglutarate + Oxygen <=> OA-6129 B2 + Succinate + CO2 (R10735, EC 1.14.20.-)
2,3-Dihydrothienamycin + 2-Oxoglutarate + Oxygen <=> Thienamycin + Succinate + CO2 + H2O (R10740, EC 1.14.20.-)
Epithienamycin F + 2-Oxoglutarate + Oxygen <=> Epithienamycin E + Succinate + CO2 + H2O (R10741, EC 1.14.20.-)
Epithienamycin E + 2-Oxoglutarate + Oxygen <=> MM 4550 + Succinate + CO2 (R10742, EC 1.14.20.-)
Succinyl-CoA + Mesaconate <=> Succinate + 2-Methylfumaryl-CoA (R10904, EC 2.8.3.26)
Xanthine + 2-Oxoglutarate + Oxygen <=> Urate + Succinate + CO2 (R10920, EC 1.14.11.48)
5-Methylcytosine in DNA + 2-Oxoglutarate + Oxygen <=> 5-Hydroxymethylcytosine in DNA + Succinate + CO2 (R11030, EC 1.14.11.80, 1.14.11.-)
UMP + 2-Oxoglutarate + Oxygen <=> 5'-Dehydrouridine + Succinate + CO2 + Orthophosphate (R11053, EC 1.14.11.49)
Dihydroanhydropodorhizol + 2-Oxoglutarate + Oxygen <=> Deoxypodophyllotoxin + Succinate + CO2 + H2O (R11210, EC 1.14.20.8)
Validamycin A + 2-Oxoglutarate + Oxygen <=> Validamycin B + Succinate + CO2 (R11340, EC 1.14.11.52)
DNA 6-methylaminopurine + 2-Oxoglutarate + Oxygen <=> DNA adenine + Formaldehyde + Succinate + CO2 (R11345, EC 1.14.11.51)
Feruloyl-CoA + 2-Oxoglutarate + Oxygen <=> 6-Hydroxyferuloyl-CoA + Succinate + CO2 (R11549, EC 1.14.11.61)
L-Proline + 2-Oxoglutarate + Oxygen <=> cis-4-Hydroxy-L-proline + Succinate + CO2 (R11594, EC 1.14.11.56)
Propanoyl-CoA + Succinate <=> Succinyl-CoA + Propanoate (R11773, EC 2.8.3.27, 2.8.3.-)
Ornithine lipid + 2-Oxoglutarate + Oxygen <=> 2-Hydroxyornithine lipid + Succinate + CO2 (R11948, EC 1.14.11.58)
(2R,3S,4S)-Leucoanthocyanidin + 2-Oxoglutarate + Oxygen <=> (4S)- 2,3-Dehydroflavan-3,4-diol + Succinate + CO2 + H2O (R11991, EC 1.14.20.4)
(2R,3S,4S)-Leucoanthocyanidin + 2-Oxoglutarate + Oxygen + H+ <=> Anthocyanidin with a 3-hydroxy group + Succinate + CO2 + 2 H2O (R11993, EC 1.14.20.4)
(2S)-3-(4-Hydroxyphenyl)-2-isocyanopropanoate + 2-Oxoglutarate + Oxygen <=> 4-[(E)-2-Isocyanoethenyl]phenol + Succinate + 2 CO2 + H2O (R12076, EC 1.14.20.10)
(2S)-3-(4-Hydroxyphenyl)-2-isocyanopropanoate + 2-Oxoglutarate + Oxygen <=> (2E)-3-(4-Hydroxyphenyl)-2-isocyanoprop-2-enoate + Succinate + CO2 + H2O (R12081, EC 1.14.20.9)
(2S)-3-(1H-Indol-3-yl)-2-isocyanopropanoate + 2-Oxoglutarate + Oxygen <=> 3-[(Z)-2-Isocyanoethenyl]-1H-indole + Succinate + 2 CO2 + H2O (R12082, EC 1.14.20.11)
(2S)-3-(1H-Indol-3-yl)-2-isocyanopropanoate + 2-Oxoglutarate + Oxygen <=> 3-[(E)-2-Isocyanoethenyl]-1H-indole + Succinate + 2 CO2 + H2O (R12083, EC 1.14.20.12)
Hapalindole U + 2-Oxoglutarate + Oxygen + Cl- <=> Hapalindole G + Succinate + CO2 + H2O (R12165, EC 1.14.20.14)
12-epi-Fischerindole U + 2-Oxoglutarate + Oxygen + Cl- <=> 12-epi-Fischerindole G + Succinate + CO2 + H2O (R12166, EC 1.14.20.14)
L-Threonyl-[L-threonyl-carrier protein] + 2-Oxoglutarate + Oxygen + Cl- <=> 4-Chloro-L-threonyl-[L-threonyl-carrier protein] + Succinate + CO2 + H2O (R12176, EC 1.14.20.15)
KDO2-lipid A + 2-Oxoglutarate + Oxygen <=> (S)-2-Hydroxymyristate-modified lipid A + Succinate + CO2 (R12210, EC 1.14.11.-)
Glutarate + 2-Oxoglutarate + Oxygen <=> (S)-2-Hydroxyglutarate + Succinate + CO2 (R12216, EC 1.14.11.64)
Scopoletin + 2-Oxoglutarate + Oxygen <=> Fraxetin + Succinate + CO2 (R12222, EC 1.14.11.60)
p-Coumaroyl-CoA + 2-Oxoglutarate + Oxygen <=> 2,4-Dihydroxycinnamoyl-CoA + Succinate + CO2 (R12306, EC 1.14.11.62)
Protein lysine + 2-Oxoglutarate + Oxygen <=> [Protein]-(3S)-3-hydroxy-L-lysine + Succinate + CO2 (R12315, EC 1.14.11.63)
L-Lysine + 2-Oxoglutarate + Oxygen + Cl- + H+ <=> 4-Chloro-L-lysine + Succinate + CO2 + H2O (R12407, EC 1.14.20.-)
gamma-L-Glutamyl-L-propargylglycine + 2-Oxoglutarate + Oxygen <=> L-gamma-Glutamyl-(3R)-L-beta-ethynylserine + Succinate + CO2 (R12411, EC 1.14.11.-)
Methylphosphonate + 2-Oxoglutarate + Oxygen <=> Hydroxymethylphosphonate + Succinate + CO2 (R12452, EC 1.14.11.71)
Protein N6,N6,N6-trimethyl-L-lysine + 2 2-Oxoglutarate + 2 Oxygen <=> Protein N6-methyl-L-lysine + 2 Succinate + 2 Formaldehyde + 2 CO2 (R12459, EC 1.14.11.66, 1.14.11.68)
Protein N6,N6,N6-trimethyl-L-lysine + 2-Oxoglutarate + Oxygen <=> Protein N6,N6-dimethyl-L-lysine + Succinate + Formaldehyde + CO2 (R12460, EC 1.14.11.66, 1.14.11.67)
Protein N6,N6,N6-trimethyl-L-lysine + 3 2-Oxoglutarate + 3 Oxygen <=> Protein lysine + 3 Succinate + 3 Formaldehyde + 3 CO2 (R12461, EC 1.14.11.67)
Indole-3-acetate + 2-Oxoglutarate + Oxygen <=> 2-Oxoindole-3-acetate + Succinate + CO2 (R12501, EC 1.14.11.-)
7-Deoxycylindrospermopsin + 2-Oxoglutarate + Oxygen <=> Cylindrospermopsin + Succinate + CO2 (R12509, EC 1.14.11.70)
7-Deoxycylindrospermopsin + 2-Oxoglutarate + Oxygen <=> 7-epi-Cylindrospermopsin + Succinate + CO2 (R12510, EC 1.14.11.70)
[2-(Trimethylamino)ethyl]phosphonate + 2-Oxoglutarate + Oxygen <=> [(1R)-1-Hydroxy-2-(trimethylamino)ethyl]phosphonate + Succinate + CO2 (R12615, EC 1.14.11.72)
Protein-L-arginine + 2-Oxoglutarate + Oxygen <=> [Protein]-(3R)-3-hydroxy-L-arginine + Succinate + CO2 (R12645, EC 1.14.11.73)
L-Isoleucine + 2-Oxoglutarate + Oxygen <=> 3(1)-Hydroxy-L-isoleucine + Succinate + CO2 (R12650, EC 1.14.11.74)
3(1)-Hydroxy-L-isoleucine + 2-Oxoglutarate + Oxygen <=> (4S)-31,4-Dihydroxy-L-isoleucine + Succinate + CO2 (R12651, EC 1.14.11.75)
L-Glutamate + 2-Oxoglutarate + Oxygen <=> (3R)-3-Hydroxy-L-glutamate + Succinate + CO2 (R12663, EC 1.14.11.76)
Alkyl sulfate + 2-Oxoglutarate + Oxygen <=> Aldehyde + Succinate + CO2 + Sulfate (R12778, EC 1.14.11.77)
3-Epihydroxy-2'-deoxymugineic acid + 2-Oxoglutarate + Oxygen <=> 3-Epihydroxymugineic acid + Succinate + CO2 (R12826, EC 1.14.11.24)
22,26-Dihydroxycholesterol + 2-Oxoglutarate + Oxygen <=> 16alpha,22,26-Trihydroxycholesterol + Succinate + CO2 (R12848, EC 1.14.11.-)
Phenylsuccinate + Succinyl-CoA <=> 2-Phenylsuccinyl-CoA + Succinate (R12981, EC 2.8.3.28)
Phenylsuccinate + Succinyl-CoA <=> 3-Phenylsuccinyl-CoA + Succinate (R12982, EC 2.8.3.28)
(3R)-3-[(Carboxylmethyl)amino]fatty acid + 2-Oxoglutarate + Oxygen <=> (3R)-3-{[Carboxy(hydroxy)methyl]amino}fatty acid + Succinate + CO2 (R13012, EC 1.14.11.78)
(3R)-3-{[Carboxy(hydroxy)methyl]amino}fatty acid + 2-Oxoglutarate + Oxygen <=> (3R)-3-Isocyanyl-fatty acid + Succinate + 2 CO2 + 2 H2O (R13013, EC 1.14.11.78)
(3R)-3-[(Carboxylmethyl)amino]fatty acid + 2 2-Oxoglutarate + 2 Oxygen <=> (3R)-3-Isocyanyl-fatty acid + 2 Succinate + 3 CO2 + 2 H2O (R13014, EC 1.14.11.78)
Protein histidine + 2-Oxoglutarate + Oxygen <=> [Protein]-(3S)-3-hydroxy-L-histidine + Succinate + CO2 (R13015, EC 1.14.11.79)
Glutarate + Succinyl-CoA <=> Glutaryl-CoA + Succinate (R13035, EC 2.8.3.-)
5-Hydroxymethylcytosine in DNA + 2-Oxoglutarate + Oxygen <=> 5-Formylcytosine in DNA + Succinate + CO2 + H2O (R13108, EC 1.14.11.80)
5-Formylcytosine in DNA + 2-Oxoglutarate + Oxygen <=> 5-Carboxycytosine in DNA + Succinate + CO2 (R13109, EC 1.14.11.80)
Cyclopeptine + 2-Oxoglutarate + Oxygen <=> Dehydrocyclopeptine + Succinate + CO2 + H2O (R13110, EC 1.14.11.81)
Dehydrocyclopeptine + 2-Oxoglutarate + Oxygen <=> (-)-Cyclopenine + Succinate + CO2 (R13111, EC 1.14.11.81)
5-Dehydro-6-demethoxyfumagillol + 2-Oxoglutarate + Oxygen <=> 5-Dehydro-6-demethoxy-6-hydroxyfumagillol + Succinate + CO2 (R13122, EC 1.14.11.82)
Succinate + 2 Ferricytochrome c <=> Fumarate + 2 Ferrocytochrome c (R13137, EC 1.3.2.4)
Ubiquinone + Succinate <=> Ubiquinol + Fumarate (R13223, EC 1.3.5.1)
Succinyl-CoA + Cyclohexane-1-carboxylate <=> Succinate + Cyclohexane-1-carbonyl-CoA (R13299, EC 2.3.1.315)
5,20-Epoxytax-11-ene-4alpha,9alpha-diol + 2-Oxoglutarate + Oxygen <=> 4-Hydroxy-4alpha,5beta-5,20-epoxytax-11-en-9-one + Succinate + CO2 + H2O (R13443, EC 1.14.20.16)
5,20-Epoxy-9alpha-hydroxytaxa-11-en-4alpha-yl acetate + 2-Oxoglutarate + Oxygen <=> 5,20-Epoxy-9-oxotaxa-11-en-4alpha-yl acetate + Succinate + CO2 + H2O (R13551, EC 1.14.20.16)
8-Dehydroxythienamycin + 2-Oxoglutarate + Oxygen <=> Thienamycin + Succinate + CO2 (R13553, EC 1.14.20.-)
(11R)-Methyl carlactonoate + 2-Oxoglutarate + Oxygen <=> (11R)-Hydroxymethyl carlactonoate + Succinate + CO2 (R13562, EC 1.14.11.-)

Pathways
Citrate cycle (TCA cycle) (map00020)
Oxidative phosphorylation (map00190)
Alanine, aspartate and glutamate metabolism (map00250)
Lysine degradation (map00310)
Tyrosine metabolism (map00350)
Phenylalanine metabolism (map00360)
Chlorocyclohexane and chlorobenzene degradation (map00361)
Pyruvate metabolism (map00620)
Glyoxylate and dicarboxylate metabolism (map00630)
Propanoate metabolism (map00640)
Butanoate metabolism (map00650)
Carbon fixation pathways in prokaryotes (map00720)
Nicotinate and nicotinamide metabolism (map00760)
Sulfur metabolism (map00920)
Biosynthesis of plant secondary metabolites (map01060)
Biosynthesis of phenylpropanoids (map01061)
Biosynthesis of terpenoids and steroids (map01062)
Biosynthesis of alkaloids derived from shikimate pathway (map01063)
Biosynthesis of alkaloids derived from ornithine, lysine and nicotinic acid (map01064)
Biosynthesis of alkaloids derived from histidine and purine (map01065)
Biosynthesis of alkaloids derived from terpenoid and polyketide (map01066)
Biosynthesis of plant hormones (map01070)
Metabolic pathways (map01100)
Biosynthesis of secondary metabolites (map01110)
Microbial metabolism in diverse environments (map01120)
Carbon metabolism (map01200)
Degradation of aromatic compounds (map01220)
Two-component system (map02020)
cAMP signaling pathway (map04024)
GABAergic synapse (map04727)
Glucagon signaling pathway (map04922)
Central carbon metabolism in cancer (map05230)

Modules
Citrate cycle (TCA cycle, Krebs cycle) (M00009)
Citrate cycle, second carbon oxidation, 2-oxoglutarate => oxaloacetate (M00011)
GABA (gamma-Aminobutyrate) shunt (M00027)
Succinate dehydrogenase (ubiquinone) (M00148)
Succinate dehydrogenase, prokaryotes (M00149)
Fumarate reductase, prokaryotes (M00150)
Reductive citrate cycle (Arnon-Buchanan cycle) (M00173)
Dicarboxylate-hydroxybutyrate cycle (M00374)
3-Hydroxypropionate bi-cycle (M00376)
Incomplete reductive citrate cycle, acetyl-CoA => oxoglutarate (M00620)
Lysine degradation, bacteria, L-lysine => succinate (M00956)
Lysine degradation, bacteria, L-lysine => glutarate => succinate/acetyl-CoA (M00957)
Lysine degradation, bacteria, L-lysine => D-lysine => succinate (M00960)
Methylcitrate cycle (M00982)

Networks
Mitochondrial ROS formation (cancer) (nt06252)
Alzheimer disease (nt06460)
Huntington disease (nt06461)
Parkinson disease (nt06463)
Pathways of neurodegeneration (nt06466)

Classification
Compounds with biological roles > Organic acids > Carboxylic acids > Dicarboxylic acids
Lipids > FA  Fatty acyls > FA01 Fatty Acids and Conjugates > FA0117 Dicarboxylic acids

Cross-references
CAS: 110-15-6
PubChem: 3344
ChEBI: 15741
LIPIDMAPS: LMFA01170043
KNApSAcK: C00001205
PDB-CCD: SIN[PDBj]
NIKKAJI: J2.879G
